# tRNA nucleotidyltransferase
EC 2.7.7.56
Class: Transferases > Transferring phosphorus-containing groups > Nucleotidyltransferases
Systematic name: tRNA:phosphate nucleotidyltransferase
Also called: phosphate-dependent exonuclease; RNase PH; ribonuclease PH

## Reaction
* tRNAn+1 + phosphate = tRNAn + a nucleoside diphosphate

## Reactions in KEGG
* tRNA + Orthophosphate <=> tRNA + NDP (R07285)

## Substrates
* tRNA(n+1); phosphate

## Products
* tRNA(n); nucleoside diphosphate

## Comment
* Brings about the final exonucleolytic trimming of the 3'-terminus of tRNA precursors in Escherichia coli by a phosphorolysis, producing a mature 3'-terminus on tRNA and nucleoside diphosphate. Not identical with EC 2.7.7.8 polyribonucleotide nucleotidyltransferase.

## Orthologs
* ribonuclease PH (rph, K00989): E. coli rph

## History
* EC 2.7.7.56 created 1992

## References
* Cudny H and Deutscher MP. 3' processing of tRNA precursors in ribonuclease-deficient Escherichia coli. Development and characterization of an in vitro processing system and evidence for a phosphate requirement. J Biol Chem 263:1518-23 (1988) PMID:3275667
* Deutscher MP et al. RNase PH: an Escherichia coli phosphate-dependent nuclease distinct from polynucleotide phosphorylase. Proc Natl Acad Sci U S A 85:4710-4 (1988) PMID:2455297
